Pathway figure: Arachidonic acid metabolic pathway of some prostaglandins during inflammation
Paper: Determination of nine prostaglandins in the arachidonic acid metabolic pathway with UHPLC-QQQ-MS/MS and application to in vitro and in vivo inflammation models. Yufeng Huang, et al. Front Pharmacol. 2025;16(NA). PMC12162277, F1
Possible Homo sapiens genes, matched automatically to the figure's text: AP1S2, TBXAS1, CNTN3, PTGDS, HPGDS, PGF, AIRE

Caption: Arachidonic acid metabolic pathway of some prostaglandins during inflammation. COXs: cyclooxygenases, PCSs: prostacyclin synthetases, PGSs: prostaglandin synthetases, TXSs: thromboxane synthases, PG: prostaglandin, TX: thromboxane. The enzyme is on a blue background. The pro-inflammatory factor is on a yellow background. The anti-inflammatory factor is on a green background. The nine PGs detected in this study are in red font
